MNXR100824: L-Isoleucine exchange

Reaction: L-isoleucine (MNXM728337) [side 1] = L-isoleucine (MNXM728337) [side 2]
Mass and charge balanced. Transport between compartments.
Compounds:
- L-isoleucine (MNXM728337; chebi:58045), C6H13NO2, charge 0, SMILES CC[C@H](C)[C@H]([NH3+])C(=O)[O-]

The same reaction in each source database:
- BiGG EX_ile__L_e (L-Isoleucine exchange): L-Isoleucine [model boundary] = L-Isoleucine [extracellular]
- BiGG ILEtec (L-isoleucine transport via diffusion (extracellular to cytosol)): L-Isoleucine [cytosol] = L-Isoleucine [extracellular]
- BiGG ILEtex (L-isoleucine transport via diffusion (extracellular to periplasm)): L-Isoleucine [periplasm] = L-Isoleucine [extracellular]
- BiGG ILEtmi (Isoleucine transport from mitochondria to cytosol): L-Isoleucine [cytosol] = L-Isoleucine [mitochondrion]
- BiGG SK_ile__L_c (Sink ile L): L-Isoleucine [model boundary] = L-Isoleucine [cytosol]
- Rhea 70943: L-isoleucine(in) = L-isoleucine(out)
- SABIO-RK 13467: L-Isoleucine [inside] <=> L-Isoleucine [outside]
- ModelSEED rxn08747 (L-isoleucine transport via diffusion (extracellular to periplasm); EX_ile_L_e; ILEtex; Isoleucine transport; L-isoleucine transport via diffusion): L-Isoleucine [inside] = L-Isoleucine [outside]
- ModelSEED rxn10933 (TRANS-RXNBWI-115362.ce.maizeexp.ILE_ILE; EX_ile_L_e; Isoleucine transport; L-isoleucine transport via diffusion): L-Isoleucine [outside] = L-Isoleucine [inside]
- ModelSEED rxn13323 (Isoleucine transport from mitochondria to cytosol; EX_ile_L_e; ILEtmi; Isoleucine transport; L-isoleucine transport via diffusion): L-Isoleucine [outside] = L-Isoleucine [inside]
- ModelSEED rxn33577 (EX_ile_L_e; Isoleucine transport; L-isoleucine transport via diffusion; TR_met892_c_p): L-Isoleucine [inside] = L-Isoleucine [outside]
- VMH ILE_Ltex: L-isoleucine [extracellular] => L-isoleucine [periplasm]
- VMH ILEt5m: L-isoleucine [cytosol] => L-isoleucine [mitochondrion]
- VMH ILEtec: L-isoleucine [extracellular] => L-isoleucine [cytosol]
- VMH ILEtecpp: L-isoleucine [periplasm] => L-isoleucine [cytosol]
- VMH r0825: L-isoleucine [lysosome] => L-isoleucine [cytosol]
